SF3B2 (splicing factor 3b, subunit 2, 145kDa)
Signalling relations curated in SPIKE. Organism: Homo sapiens.

Member of: SF3B (complex)
Upstream: ATR regulates (effect not stated) SF3B2 by phosphorylation. QIN [Mu 2007, PMID 17478428]
Upstream: ATM regulates (effect not stated) SF3B2 by phosphorylation. Shelly [Matsuoka 2007, PMID 17525332]
Interacts with: SF3B4 (IP) [PMID 16189514]; SGK1 (Y2H) [PMID 17145710, 17353931]; SMNDC1 (Y2H) [PMID 17145710, 17353931]; AP2M1 (IP) [PMID 16713569]; PSMC3 (IP) [PMID 16713569]; RNPS1 (Y2H) [PMID 17145710]; SF3A2 [PMID 17332742]